Ghsr (MGI:MGI:2441906)
GO-CAM causal activity model. Organism: Mus musculus.

Annotated activities:
- Ghsr acts causally upstream of or within growth hormone secretion [genetic interaction: PMID 15070777]
- Ghsr acts causally upstream of or within negative regulation of insulin secretion [sequence orthology: PMID 17130496]
- Ghsr acts causally upstream of or within cellular response to insulin stimulus (occurs in pituitary gland) [direct assay: PMID 16513828]
- Ghsr acts causally upstream of or within positive regulation of insulin-like growth factor receptor signaling pathway [mutant phenotype: PMID 15070777]
- Ghsr acts causally upstream of or within response to food [direct assay: PMID 16513828]
- Ghsr acts causally upstream of or within regulation of synapse assembly [mutant phenotype: PMID 17060947]